Voltage-gated rapid delayed rectifying potassium channel (IKr)

Organism: Homo sapiens

Subunits:
Potassium voltage-gated channel subfamily E member 2 (KCNE2, UniProt Q9Y6J6). Ancillary protein that assembles as a beta subunit with a voltage-gated potassium channel complex of pore-forming alpha subunits. Modulates the gating kinetics and enhances stability of the channel complex. Associated with KCNH2/HERG is proposed to form the rapidly activating component of the delayed rectifying potassium current in heart (IKr). May associate with KCNQ2 and/or KCNQ3 and modulate the native M-type current. May associate with KCNQ1/KVLTQ1 and elicit a voltage-independent current. May associate with HCN1 and HCN2 and increase potassium current
Potassium voltage-gated channel subfamily H member 2 (KCNH2, UniProt Q12809). Pore-forming (alpha) subunit of voltage-gated inwardly rectifying potassium channel. Channel properties are modulated by cAMP and subunit assembly. Mediates the rapidly activating component of the delayed rectifying potassium current in heart (IKr). Isoform 3 has no channel activity by itself, but modulates channel characteristics when associated with isoform 1
Putative Dol-P-Glc:Glc(2)Man(9)GlcNAc(2)-PP-Dol alpha-1,2-glucosyltransferase (ALG10B, UniProt Q5I7T1), EC 2.4.1.256. Putative alpha-1,2-glucosyltransferase, which adds the third glucose residue to the lipid-linked oligosaccharide precursor for N-linked glycosylation. Transfers glucose from dolichyl phosphate glucose (Dol-P-Glc) onto the lipid-linked oligosaccharide Glc(2)Man(9)GlcNAc(2)-PP-Dol. When coupled to KCNH2 may reduce KCNH2 sensitivity to classic proarrhythmic drug blockade, possibly by mediating glycosylation of KCNH2.

Transport:
Potassium: Cardiomyocyte, Cytosol => Extracellular Space; transporter in Cardiomyocyte, Cell Membrane